Pathway figure: The Hedgehog Pathway in Chemoresistance of Gastrointestinal Cancers
Paper: The Role of the Hedgehog Pathway in Chemoresistance of Gastrointestinal Cancers. Yabing Liang, et al. Cells. 2021 Aug;10(8):2030. PMC8391142, F2
Possible Homo sapiens genes, matched automatically to the figure's text: TGFB2, IL1B, NDRG1
Possible Mus musculus genes, matched automatically to the figure's text: Tme, Tgfb2, Ndrg1

Caption: The HH pathway in gastrointestinal cancers and TME. The role of HH signaling in drug resistance of gastrointestinal cancers and CAFs is summarized. Activated HH signaling is found in CAFs with elevated expression of αSMA and periostin. NDRG1 reduces CAF-mediated cell migration and the CAFs’ activation through inhibition of HH signaling. TME-derived HIF1α and CAF-derived TGFβ2, Gal1, TNFα, and IL-1β may activate HH signaling in tumor cells to induce drug resistance. Hedgehog (HH); tumor microenvironment (TME); cancer associated fibroblasts (CAFs); alpha smooth muscle actin (αSMA); N-myc downstream-regulated gene 1 (NDRG1); hypoxia inducible factor 1α (HIF1α); transforming growth factor β2 (TGFβ2); glycan-binding protein galectin-1 (Gal1); tumor necrosis factor α (TNFα); interleukin-1β (IL-1β).
